sapropterin
Homo sapiens, Comparative Toxicogenomics Database, MeSH C003402

Sapropterin results in increased activity of protein:
- NOS3 (PMID 23753407)

Interactions in context:
- APP gene mutant form results in increased oxidation of and results in decreased abundance of sapropterin (PMID 22886847)
- GW 501516 inhibits the reaction [APP gene mutant form results in increased oxidation of and results in decreased abundance of sapropterin] (PMID 22886847)
- sapropterin inhibits the reaction [Methotrexate results in increased expression of CDKN1A protein] (PMID 22183962)
- EPO protein inhibits the reaction [GCH1 mutant form results in decreased abundance of sapropterin] (PMID 25041251)
- GCH1 mutant form results in decreased abundance of sapropterin (PMID 25041251)
- GCH1 protein results in increased chemical synthesis of sapropterin (PMID 14551046)
- sapropterin deficiency inhibits the reaction [NOS3 protein results in increased abundance of Superoxides] (PMID 19011239)
- sapropterin deficiency promotes the reaction [NOS3 protein results in increased abundance of Superoxides] (PMID 19011239)
- SCT protein results in increased abundance of sapropterin (PMID 16168596)
- SNCA mutant form results in increased abundance of sapropterin (PMID 24148766)
- sapropterin inhibits the reaction [Methotrexate results in increased expression of TP53 protein] (PMID 22183962)

Effects on cell and tissue processes:
- [Cadmium affects cellular metabolic process] which affects the abundance of sapropterin, in Granulosa Cells, Cell Line, Tumor (PMID 38290317)
- sapropterin inhibits the reaction [Methotrexate results in increased positive regulation of activation-induced cell death of T cells], in Jurkat Cells (PMID 22183962)
- sapropterin inhibits the reaction [Methotrexate results in increased positive regulation of JNK cascade], in Lymphocytes (PMID 22183962)
- sapropterin inhibits the reaction [Methotrexate results in increased positive regulation of JNK cascade], in Jurkat Cells (PMID 22183962)
- sapropterin affects positive regulation of nitric-oxide synthase activity, in Thyroid Gland, Arteries (PMID 23753407)
- sapropterin inhibits the reaction [Methotrexate results in increased positive regulation of reactive oxygen species biosynthetic process], in Jurkat Cells (PMID 22183962)
